class a rhodopsin peptide endothelin
Organism: Homo sapiens
Source: GPCRdb, functional category of intercellular communication
Parent category: receptor

Members (2):
- EDNRA, EDNRB